Relations of Homo sapiens PTCD1 in Comparative Toxicogenomics Database, through Pathway Commons
This database curates links between chemicals and genes. Its gene-to-gene pairs are inferred by rule, often only because both genes are linked to the same chemical, so the cited papers may not show a direct effect.

PTCD1 has its expression controlled by PPARA [PMID 19710929].
PTCD1 is affected by 2,2',4,4'-Tetrabromodiphenyl ether [PMID 31326446]; 3,3',5,5'-tetrabromobisphenol A [PMID 31326446]; aristolochic acid A [PMID 33212167]; bisphenol A [PMID 24901218, 30816183, 32528016, 34947998]; cisplatin [PMID 27392435]; copper(II) sulfate [PMID 19549813]; methylmercury chloride [PMID 28001369]; pirinixic acid [PMID 19710929]; ribonucleotide; urethane [PMID 28818685]; valproic acid [PMID 29154799].